Organism: Bartonella quintana (strain Toulouse) (Rochalimaea quintana)

Member: D-alanine--D-alanine ligase, gene ddl (BQ08830), UniProt Q6FZ74, EC 6.3.2.4
  2 D-alanine + ATP = D-alanyl-D-alanine + ADP + phosphate + H(+) [RHEA:11224]
  Cofactors: Mg(2+), Mn(2+)
  Location: Cytoplasm
  Function: Cell wall formation.
  Evidence for the pathway: by sequence model
Member: Phospho-N-acetylmuramoyl-pentapeptide-transferase, gene mraY (BQ08890), UniProt Q6G121, EC 2.7.8.13
  UDP-N-acetyl-alpha-D-muramoyl-L-alanyl-gamma-D-glutamyl-meso-2,6-diaminopimeloyl-D-alanyl-D-alanine + di-trans,octa-cis-undecaprenyl phosphate = di-trans,octa-cis-undecaprenyl diphospho-N-acetyl-alpha-D-muramoyl-L-alanyl-D-glutamyl-meso-2,6-diaminopimeloyl-D-alanyl-D-alanine + UMP [RHEA:28386]
  Cofactors: Mg(2+)
  Location: Cell inner membrane; Multi-pass membrane protein
  Function: Catalyzes the initial step of the lipid cycle reactions in the biosynthesis of the cell wall peptidoglycan: transfers peptidoglycan precursor phospho-MurNAc-pentapeptide from UDP-MurNAc-pentapeptide onto the lipid carrier undecaprenyl phosphate, yielding undecaprenyl-pyrophosphoryl-MurNAc-pentapeptide, known as lipid I.
  Evidence for the pathway: by sequence model
Member: UDP-N-acetylglucosamine 1-carboxyvinyltransferase, gene murA (BQ11390), UniProt Q6FYT1, EC 2.5.1.7
  phosphoenolpyruvate + UDP-N-acetyl-alpha-D-glucosamine = UDP-N-acetyl-3-O-(1-carboxyvinyl)-alpha-D-glucosamine + phosphate [RHEA:18681]
  Location: Cytoplasm
  Function: Cell wall formation. Adds enolpyruvyl to UDP-N-acetylglucosamine.
  Evidence for the pathway: by sequence model
Member: UDP-N-acetylenolpyruvoylglucosamine reductase, gene murB (BQ08840), UniProt Q6G126, EC 1.3.1.98
  UDP-N-acetyl-alpha-D-muramate + NADP(+) = UDP-N-acetyl-3-O-(1-carboxyvinyl)-alpha-D-glucosamine + NADPH + H(+) [RHEA:12248]
  Cofactors: FAD
  Location: Cytoplasm
  Evidence for the pathway: by sequence model
Member: UDP-N-acetylmuramate--L-alanine ligase, gene murC (BQ08850), UniProt Q6G125, EC 6.3.2.8
  UDP-N-acetyl-alpha-D-muramate + L-alanine + ATP = UDP-N-acetyl-alpha-D-muramoyl-L-alanine + ADP + phosphate + H(+) [RHEA:23372]
  Location: Cytoplasm
  Evidence for the pathway: by sequence model
Member: UDP-N-acetylmuramoylalanine--D-glutamate ligase, gene murD (BQ08880), UniProt Q6G122, EC 6.3.2.9
  UDP-N-acetyl-alpha-D-muramoyl-L-alanine + D-glutamate + ATP = UDP-N-acetyl-alpha-D-muramoyl-L-alanyl-D-glutamate + ADP + phosphate + H(+) [RHEA:16429]
  Location: Cytoplasm
  Evidence for the pathway: by sequence model
Member: UDP-N-acetylglucosamine--N-acetylmuramyl-(pentapeptide) pyrophosphoryl-undecaprenol N-acetylglucosamine transferase, gene murG (BQ08860), UniProt Q6G124, EC 2.4.1.227
  di-trans,octa-cis-undecaprenyl diphospho-N-acetyl-alpha-D-muramoyl-L-alanyl-D-glutamyl-meso-2,6-diaminopimeloyl-D-alanyl-D-alanine + UDP-N-acetyl-alpha-D-glucosamine = di-trans,octa-cis-undecaprenyl diphospho-[N-acetyl-alpha-D-glucosaminyl-(1->4)]-N-acetyl-alpha-D-muramoyl-L-alanyl-D-glutamyl-meso-2,6-diaminopimeloyl-D-alanyl-D-alanine + UDP + H(+) [RHEA:31227]
  Location: Cell inner membrane; Peripheral membrane protein; Cytoplasmic side
  Evidence for the pathway: by sequence model
Member: Glutamate racemase, gene murI (BQ06200), UniProt Q6FZU3, EC 5.1.1.3
  L-glutamate = D-glutamate [RHEA:12813]
  Function: Provides the (R)-glutamate required for cell wall biosynthesis.
  Evidence for the pathway: by sequence model

Pathway: peptidoglycan biosynthesis (cell wall biogenesis) in Bartonella quintana (strain Toulouse) (Rochalimaea quintana).
